N(7)-methylguanine-tRNA biosynthesis in Mycoplasma mycoides subsp. mycoides SC (strain CCUG 32753 / NCTC 10114 / PG1)

Class: tRNA modification

Member: tRNA (guanine-N(7)-)-methyltransferase, gene trmB (MSC_0166), UniProt Q6MU75, EC 2.1.1.33
  guanosine(46) in tRNA + S-adenosyl-L-methionine = N(7)-methylguanosine(46) in tRNA + S-adenosyl-L-homocysteine [RHEA:42708]
  Function: Catalyzes the formation of N(7)-methylguanine at position 46 (m7G46) in tRNA.
  Evidence for the pathway: by sequence model
